Organism: Homo sapiens
Assembly: Heterodimer

Components:
JUNB (Transcription factor JunB, UniProt P17275), 1 copy
BATF2 (Basic leucine zipper transcriptional factor ATF-like 2, UniProt Q8N1L9), 1 copy

Evidence: physical interaction evidence used in manual assertion (ECO:0000353); intact:EBI-26587739
References: PMID 28186491, PMID 23661758

Complex: bZIP transcription factor complex, BATF2-JUNB
Complex Portal accession: CPX-7061
Also called: JUNB-BATF2 transcription factor complex

Transcription factor complex which binds to a specific DNA consensus sequence to regulate transcription. The DNA recognition sequence depends on the composition of the bZIP dimer with the complex either binding to the preferred region of one of the partners or to a novel bZIP cognate site.

Properties: Dimerization is mediated by the basic leucine-zipper (bZIP) 60-80 amino acid domain, consisting of a highly conserved DNA binding basic region and a more diversified leucine zipper dimerization region. The latter domain adopts an alpha helical structure where leucine, or leucine-like, side chains line up on the same side of the helix and interact with the alpha helix of the leucine zipper of the other family member to enable dimer formation. DNA binding specificity appears to be linked to low-affinity binding sites which guide transcription factors to their cognate target sites.

Gene Ontology: regulation of transcription by RNA polymerase II (GO:0006357); nucleus (GO:0005634); RNA polymerase II transcription regulatory region sequence-specific DNA binding (GO:0000977); DNA-binding transcription factor activity, RNA polymerase II-specific (GO:0000981); RNA polymerase II transcription regulator complex (GO:0090575)